Pathway figure: Euglena gracilis has flexible and fault-tolerant mitochondrial metabolism
Paper: Transcriptome, proteome and draft genome of Euglena gracilis. ThankGod E. Ebenezer, et al. BMC Biol. 2019;17:11. PMC6366073, F5
Text mining of the figure suggests these Homo sapiens genes: XS, FES, C2, ISCU, AFP

Caption: Euglena gracilis has flexible and fault-tolerant mitochondrial metabolism. Proteins involved in mitochondrial pathways and complexes are shown, including: tricarboxylic acid (TCA) cycle, pyruvate dehydrogenase, fatty acid metabolism, complexes I-V of respiratory chain, ubiquinone biosynthesis, sulfate assimilation pathway, Fe-S cluster assembly and export, TIM/TOM complex and mitochondrial import machinery. Colour codes: dark blue, nucleus encoded, present in predicted mitochondrial proteome; light blue, present in transcriptome without evidence for mitochondrial localization; light blue/white, mitochondrion-encoded proteins identified previously []; grey, expected in nuclear transcriptome and not found; grey/white, expected in mitochondrial genome and not found. The E. gracilis mitochondrion can produce energy under both aerobic and anaerobic conditions and has workarounds for the main mitochondrial pathways, such as TCA cycle and respiratory chain, which may in part explain the outstanding adaptability of this organism
